MNXR184780: reaction in the MetaNetX namespace

Reaction: (indol-3-yl)acetonitrile + Flavin = Reduced flavin + dehydro(indole-3-yl)acetonitrile
Not balanced or not checked.
Compounds:
- (indol-3-yl)acetonitrile (MNXM1746; chebi:17566), C10H8N2, charge 0, SMILES N#CCC1=CNC2=C1C=CC=C2
- Flavin (MNXM729101; seedM:cpd11630), C12H9N4O2*, charge 0, SMILES [*]N1C2=CC(C)=C(C)C=C2N=C2C(=O)NC(=O)N=C21
- Reduced flavin (MNXM728242; seedM:cpd21035), C12H11N4O2*, charge 0, SMILES [*]N1C2=CC(C)=C(C)C=C2NC2C(=O)NC(=O)N=C21
- dehydro(indole-3-yl)acetonitrile (MNXM819105; metacycM:CPD-21440), C10H6N2, charge 0, SMILES N#C/C=C1\C=NC2=C1C=CC=C2

The same reaction in each source database:
- ModelSEED rxn42752: H+ + 3-Indoleacetonitrile + Flavin = Reduced flavin + dehydro(indole-3-yl)acetonitrile
